Trehalose
Rattus norvegicus, Comparative Toxicogenomics Database, MeSH D014199

Trehalose results in increased expression of protein:
- Map1lc3b (PMID 38579922)

Interactions in context:
- Trehalose inhibits the reaction [Swainsonine results in decreased expression of ATP6V1A protein] (PMID 38579922)
- Trehalose analog inhibits the reaction [Cadmium Chloride results in increased expression of BAX protein] (PMID 31650140)
- Trehalose analog inhibits the reaction [Cadmium Chloride results in decreased expression of BCL2 protein] (PMID 31650140)
- Trehalose inhibits the reaction [cadmium acetate results in increased expression of CAT protein] (PMID 29140578)
- Trehalose inhibits the reaction [Swainsonine results in decreased expression of CTSB protein] (PMID 38579922)
- Trehalose inhibits the reaction [Swainsonine results in decreased expression of CTSD protein] (PMID 38579922)
- Trehalose inhibits the reaction [cadmium acetate results in increased expression of GCLC protein] (PMID 29140578)
- Trehalose inhibits the reaction [cadmium acetate results in increased expression of GCLM protein] (PMID 29140578)
- Trehalose inhibits the reaction [cadmium acetate results in increased expression of GPX1 protein] (PMID 29140578)
- Trehalose inhibits the reaction [cadmium acetate results in increased expression of GSR protein] (PMID 29140578)
- Trehalose inhibits the reaction [cadmium acetate results in increased expression of HMOX1 protein] (PMID 29140578)
- Trehalose inhibits the reaction [cadmium acetate results in decreased expression of KEAP1 protein] (PMID 29140578)
- Trehalose inhibits the reaction [Swainsonine results in decreased expression of LAMP2 protein] (PMID 38579922)
- Trehalose analog inhibits the reaction [Cadmium Chloride results in increased lipidation of and results in increased localization of MAP1LC3B protein] (PMID 31650140)
- Trehalose analog inhibits the reaction [Cadmium Chloride results in increased localization of NFE2L2 protein] (PMID 31650140)
- Trehalose inhibits the reaction [cadmium acetate results in increased expression of NQO1 protein] (PMID 29140578)
- Trehalose inhibits the reaction [cadmium acetate results in increased expression of SOD1 protein] (PMID 29140578)
- Trehalose inhibits the reaction [cadmium acetate results in increased expression of SOD2 protein] (PMID 29140578)
- Trehalose analog inhibits the reaction [Cadmium Chloride results in increased expression of SQSTM1 protein] (PMID 31650140)
- Trehalose inhibits the reaction [Swainsonine results in increased expression of SQSTM1 protein] (PMID 38579922)
- Trehalose inhibits the reaction [Swainsonine results in decreased expression of TFEB protein] (PMID 38579922)

Effects on cell and tissue processes:
- Trehalose analog inhibits the reaction [Cadmium Chloride results in decreased antioxidant activity], in Brain (PMID 31650140)
- Trehalose analog inhibits the reaction [Cadmium Chloride results in increased lipoprotein oxidation], in Brain (PMID 31650140)
- Trehalose inhibits the reaction [Swainsonine results in increased lysosomal lumen pH elevation], in Kidney Tubules, Epithelial Cells, Cells, Cultured (PMID 38579922)
- Trehalose inhibits the reaction [Cadmium Chloride results in increased negative regulation of autophagy], in Brain (PMID 31650140)
- Trehalose inhibits the reaction [Cadmium Chloride results in increased positive regulation of apoptotic process], in Brain (PMID 31650140)
- Trehalose inhibits the reaction [cadmium acetate results in increased positive regulation of protein import into nucleus], in Kidney Tubules, Proximal, Cells, Cultured (PMID 29140578)
- Trehalose inhibits the reaction [[cadmium acetate results in increased positive regulation of protein import into nucleus] which affects the localization of NFE2L2 protein], in Kidney Tubules, Proximal, Cells, Cultured (PMID 29140578)
- Trehalose inhibits the reaction [cadmium acetate results in increased positive regulation of transcription from RNA polymerase II promoter in response to oxidative stress], in Kidney Tubules, Proximal, Cells, Cultured (PMID 29140578)
